Reaction: AG-3-nitrotyrosine (MNXM162303) + 2-Aminobenzoyl-AVK (MNXM165705) = 2-Aminobenzoyl-AVKAG-3-nitrotyrosine (MNXM165706) + H2O (WATER)
Not balanced or not checked.

The same reaction in each source database:
- SABIO-RK: H2O + 2-Aminobenzoyl-AVKAG-3-nitrotyrosine = AG-3-nitrotyrosine + 2-Aminobenzoyl-AVK

Names: streptopain
EC numbers: 3.4.22.10 (streptopain)
Source identifiers: SABIO-RK 10903
MetaNetX MNXR130140
